Organism: Homo sapiens
Source: miRTarBase
Content: experimentally tested microRNA to target interactions; genes are those of the organism named

Repressed targets with strong evidence (64):
- ACVR2B (activin A receptor type 2B): Luciferase reporter assay, Western blot (site ACUUGAUCGGUCAGUGUUC); PMID 22431721
- BAP1 (BRCA1 associated deubiquitinase 1): Reporter assay; Microarray, Other, Reporter assay; PMID 20005803, 19574400
- BRD3 (bromodomain containing 3): Luciferase reporter assay, Western blot, Reporter assay;Western blot;Other; PMID 20053927
- BRMS1 (BRMS1 transcriptional repressor and anoikis regulator): Luciferase reporter assay, Western blotting; PMID 34096224
- CDC25A (cell division cycle 25A): Luciferase reporter assay, Immunoblot, Western blot (site caaagagUAUCAAAUCAGUGUUg); PMID 24937190
- CDC25C (cell division cycle 25C): Luciferase reporter assay, Western blot (site UACUCUUUCCUAUUUCAGUGUUA, UACUACCCCCUAUUUTCAGCCAUA); PMID 23596351
- CDYL (chromodomain Y like): Luciferase reporter assay, Western blot; PMID 21867514
- CLOCK (clock circadian regulator): Luciferase reporter assay, Reporter assay (site agccagttctgacagtgtt); Northern blot, qRT-PCR, Western blot; PMID 15131085, 16762633
- CRNDE (colorectal neoplasia differentially expressed): ELISA, Luciferase reporter assay, qRT-PCR (site gcgcggcggaggagagGUGUUA); PMID 32317619
- CTBP2 (C-terminal binding protein 2): Luciferase reporter assay, Western blot; PMID 21867514
- DLX5 (distal-less homeobox 5): Luciferase reporter assay; PMID 19454767
- E2F3 (E2F transcription factor 3): Western blot; Luciferase reporter assay, qRT-PCR, Western blot (site 5'ACAUGAGCUGUCAAACAGUGUUA3', 5'ACAUGAGCUGUCAAAAGUGACCA3'); PMID 20053927, 26233544
- EGR2 (early growth response 2): Luciferase reporter assay (site GUUUUGUGACUUAAAAGUGUUAC); PMID 36811100
- EIF4E (eukaryotic translation initiation factor 4E): Luciferase reporter assay, Northern blot, qRT-PCR, Western blot (site CCATTCATATTAAGACAGTGTAC); PMID 21238947
- ELMO2 (engulfment and cell motility 2): Reporter assay; PMID 20005803
- ERBIN (erbb2 interacting protein): Reporter assay; Other, Reporter assay; PMID 20005803
- GSN (gelsolin): Luciferase reporter assay, Western blotting, Immunoprecipitaion (IP), Immunohistochemistry (IHC), RNA-seq, qRT-PCR; PMID 31996784
- HDGF (heparin binding growth factor): Luciferase reporter assay, qRT-PCR, Western blot (site GCCCCCUCAGUGUUG, GCCCCCUCUGAGAAG); PMID 24276755
- HIPK2 (homeodomain interacting protein kinase 2): Luciferase reporter assay, Immunoblot; PMID 25421593
- HNRNPD (heterogeneous nuclear ribonucleoprotein D): Luciferase reporter assay, Western blot (site aaagcccaguguGACAGUGUca, ucauagaugaauucaAGUGUUg); PMID 25261470
- HOXB5 (homeobox B5): Reporter assay; PMID 20005803
- IGF1R (insulin like growth factor 1 receptor): qRT-PCR, Western blot; PMID 27648145
- KEAP1 (kelch like ECH associated protein 1): Luciferase reporter assay, qRT-PCR, Western blot (site GAGGCCAGGAUGCCUCAGUGUUA); Luciferase reporter assay, Microarray, qRT-PCR, Western blot; PMID 24628843, 23045278
- KLF11 (KLF transcription factor 11): Reporter assay; PMID 20005803
- KLF12 (KLF transcription factor 12): Luciferase reporter assay, qRT-PCR, Western blot (site GCUGAAUCCCCUUCACAGUGUUA, GCUGAAUCCCCUUCACAGAGAAA); PMID 28095864
- KLHL20 (kelch like family member 20): Reporter assay; PMID 20005803
- MALAT1 (metastasis associated lung adenocarcinoma transcript 1): Luciferase reporter assay, qRT-PCR; PMID 26461224
- MAP4K4 (mitogen-activated protein kinase kinase kinase kinase 4): Luciferase reporter assay, qRT-PCR, Western blot (site UUUCUGUAUUGAGUGCAGUGUUU); PMID 24013097
- MAPK14 (mitogen-activated protein kinase 14): Luciferase reporter assay, Microarray, Western blot (site GCACAUGUGACCACAUACGUGUUAGG, aguauaaagucacuuccaguguuggc); PMID 22101765
- MAPK9 (mitogen-activated protein kinase 9): Western blot; PMID 20053927
- NR0B2 (nuclear receptor subfamily 0 group B member 2): Luciferase reporter assay (site CTTGGTTTGGACACAGTGTTC, CTTGGTTTGGACACTCAGTTC); PMID 22314666
- NRP1 (neuropilin 1): Western blotting, Immunohistochemistry (IHC), Luciferase reporter assay, qRT-PCR (site AUUAAUUUGUAAAGGCAGUGUUA); PMID 31572065
- PAPPA (pappalysin 1): Luciferase reporter assay, qRT-PCR, Western blot; PMID 26823756
- PHLPP1 (PH domain and leucine rich repeat protein phosphatase 1): Luciferase reporter assay, qRT-PCR (site CCAUUGUAAAUAGCUCAGUGUUG); PMID 24945731
- PHLPP2 (PH domain and leucine rich repeat protein phosphatase 2): Luciferase reporter assay, qRT-PCR (site UGGUAGCCACUA--UCAGUGUUA); PMID 24945731
- PPARA (peroxisome proliferator activated receptor alpha): Luciferase reporter assay, qRT-PCR, Western blot (site UGACACCUUACUUGUCAGUGUUC); PMID 22479552
- PTEN (phosphatase and tensin homolog): Luciferase reporter assay, Western blot, Reporter assay;Western blot;Other; Luciferase reporter assay, Western blot, Reporter assay;Western blot;Other, PAR-CLIP, qrt-pcr, microarray; PMID 20053927, 32319536, 33447132
- PTPRD (protein tyrosine phosphatase receptor type D): Reporter assay; PMID 20005803
- RASSF2 (Ras association domain family member 2): Reporter assay; PMID 20005803
- RIN2 (Ras and Rab interactor 2): Reporter assay; PMID 20005803
- SEPTIN7 (septin 7): Reporter assay; PMID 20005803
- SFPQ (splicing factor proline and glutamine rich): Immunoprecipitaion, Luciferase reporter assay, Western blot; PMID 17637574
- SHC1 (SHC adaptor protein 1): Reporter assay; PMID 20005803
- SIRT1 (sirtuin 1): Luciferase reporter assay, Western blotting, qRT-PCR (site GAAAUACAAAACCAGUGUUU); PMID 34868528
- SNHG16 (small nucleolar RNA host gene 16): Immunoprecipitaion (IP), Luciferase reporter assay, qRT-PCR (site cagaaaaUACCCAGUGUUg); PMID 33836533
- STAT4 (signal transducer and activator of transcription 4): Luciferase reporter assay, qRT-PCR, Western blot, Immunohistochemistry (site GGUAGAAAUGGUCU-GUCACAAU, AUUGUGACCAAAGAAUUUCAACA); Luciferase reporter assay, qRT-PCR, Western blot, Immunohistochemistry (site ACAACUUUAAGAAACCAGUGUUA); Luciferase reporter assay, Western blotting, qRT-PCR (site ACAACUUUAAGAAACCAGUGUUA); PMID 24732377, 33552256, 34893064
- STAT5A (signal transducer and activator of transcription 5A): Immunocytochemistry, Western blot, Luciferase reporter assay (site GGUAGAAAUGGUCUGUCACAAU); PMID 25241899
- SUSD2 (sushi domain containing 2): Immunoprecipitaion (IP), Luciferase reporter assay, qRT-PCR (site ccaggcaggaggccCAGUGUUc); PMID 33836533
- TAFAZZIN (tafazzin, phospholipid-lysophospholipid transacylase): Luciferase reporter assay, Microarray, qRT-PCR, Western blot; PMID 25633292
- TCF7L1 (transcription factor 7 like 1): Reporter assay; PMID 20005803
- TFDP2 (transcription factor Dp-2): Western blot; PMID 20053927
- TGFB2 (transforming growth factor beta 2): Immunoblot, Luciferase reporter assay, qRT-PCR (site AGAGCCUUGGUUCAUCAGUGUUA); Flow, Luciferase reporter assay, qRT-PCR, Western blot (site CUGGAAGAAUUUAUUAGUGUUAA); PMID 18483486, 28115163
- TIAM1 (TIAM Rac1 associated GEF 1): Luciferase reporter assay, qRT-PCR, Western blot (site GAGAUGAGAAUUUACAGUGUUA, GAGAUGAGAAUUUAGTCACAAT); PMID 24551096
- TM4SF1 (transmembrane 4 L six family member 1): Luciferase reporter assay, qRT-PCR, Western blot; PMID 24285464
- TRAPPC2B (trafficking protein particle complex subunit 2B): Luciferase reporter assay; Luciferase reporter assay, Other; PMID 18835392
- UBAP1 (ubiquitin associated protein 1): Luciferase reporter assay, Western blot, Reporter assay;Western blot;Other; PMID 20053927
- VAC14 (VAC14 component of PIKFYVE complex): Reporter assay; PMID 20005803
- WDR37 (WD repeat domain 37): Reporter assay; PMID 20005803
- YAP1 (Yes1 associated transcriptional regulator): Luciferase reporter assay, Western blot (site UCAUACCAAUCAGUGUUG, UCAUACCAAUGUCACAAG); PMID 24242138
- YWHAG (tyrosine 3-monooxygenase/tryptophan 5-monooxygenase activation protein gamma): Luciferase reporter assay, qRT-PCR, Western blot; PMID 22537031
- ZEB1 (zinc finger E-box binding homeobox 1): Luciferase reporter assay; In situ hybridization, qRT-PCR, Western blot; Luciferase reporter assay, qRT-PCR, Western blot (site AAAAUCAUCAGAAUCAGUGUUUG); Luciferase reporter assay, qRT-PCR, Western blot; Luciferase reporter assay, qRT-PCR, Other, qRT-PCR;Other, In situ hybridization, Western blot; PMID 19854497, 22012804, 25502084, 26160158, 18483486, 18376396
- ZEB2 (zinc finger E-box binding homeobox 2): Luciferase reporter assay, qRT-PCR, Western blot (site UGCAAAAAUUUUGUACAGUGUUA, CCUUUGCACCAGCUUCAGUGUUA); Luciferase reporter assay; Luciferase reporter assay (site ttACCTTTGCACCAGCTTCAGTGTTa); Luciferase reporter assay, qRT-PCR, Western blot (site GGUAGAAAUGGUCUGUCACAAU); Luciferase reporter assay, qRT-PCR, Western blot (site CCUUUGCACCAGCUUCAGUGUUA, CCUUUGCACCAGCUUCATUTUUG); Luciferase reporter assay, qRT-PCR, Western blot, Other, TRAP, microarray, rna-seq; PMID 19830559, 19854497, 24245745, 25502084, 25975736, 18376396, 31665050
- ZFPM2 (zinc finger protein, FOG family member 2): Luciferase reporter assay, Western blot, Reporter assay (site UUUAUUUUACCAGCAGUAUUC, CAAAAUUACUGGAAGCAGUAUUG); PMID 20005803
- ZMPSTE24 (zinc metallopeptidase STE24): Luciferase reporter assay (site UUUCACCUGGUGAAUCAGUGUUU); PMID 24101728

Tested and not found to be a functional target (2):
- KLF5 (KLF transcription factor 5): Luciferase reporter assay, Reporter assay;Other; PMID 15131085
- STK3 (serine/threonine kinase 3): Luciferase reporter assay, Reporter assay;Other; PMID 15131085

Weak evidence from HITS-CLIP, PMID 19536157 (9):
- BICRAL (BICRA like chromatin remodeling complex associated protein)
- HSPA4 (heat shock protein family A (Hsp70) member 4)
- CLDND1 (claudin domain containing 1)
- ERO1A (endoplasmic reticulum oxidoreductase 1 alpha)
- CELF1 (CUGBP Elav-like family member 1)
- RO60 (Ro60, Y RNA binding protein)
- CCDC71L (coiled-coil domain containing 71 like)
- SCD5 (stearoyl-CoA desaturase 5)
- PEX11A (peroxisomal biogenesis factor 11 alpha)

Weak evidence from HITS-CLIP, PMID 23313552 (5):
ADNP2 COX6B1 POLR3F LPP RBM28

Weak evidence from HITS-CLIP, PMID 23706177 (4):
- ZNF292 (zinc finger protein 292)
- RPL12 (ribosomal protein L12)
- DNAJC28 (DnaJ heat shock protein family (Hsp40) member C28)
- A1BG (alpha-1-B glycoprotein)

Weak evidence from HITS-CLIP, PMID 23824327 (8):
ANGPTL7, APOOL, CCDC18, LHX1, MACC1, PRKAA2, YME1L1, ZNF621

Weak evidence from HITS-CLIP, PMID 28735896 (1):
- UQCRFS1 (ubiquinol-cytochrome c reductase, Rieske iron-sulfur polypeptide 1)

Weak evidence from HITS-CLIP, To test if miR-141 directly targets the PR transcript, we analyzed four predicted miR-141-binding sites (Figure 4c); three within the 3′ untranslated region (UTR) as identified through Targetscan (http:, www.targetscan.org/) and one in the la, PMID 25241899 (2):
RB1 S100A6

Weak evidence from PAR-CLIP, PMID 20371350 (7):
- CDV3 (CDV3 homolog)
- HNRNPAB (heterogeneous nuclear ribonucleoprotein A/B)
- KIAA1549L (KIAA1549 like)
- QKI (QKI, KH domain containing RNA binding)
- RAB8B (RAB8B, member RAS oncogene family)
- TRMT112 (tRNA methyltransferase activator subunit 11-2)
- XPOT (exportin for tRNA)

Weak evidence from PAR-CLIP, PMID 21572407 (9):
- ARK2N (arkadia (RNF111) N-terminal like PKA signaling regulator 2N)
- EPHA7 (EPH receptor A7)
- GATA6 (GATA binding protein 6)
- H2AZ1 (H2A.Z variant histone 1)
- PGAM4 (phosphoglycerate mutase family member 4)
- PIGW (phosphatidylinositol glycan anchor biosynthesis class W)
- SLC35D1 (solute carrier family 35 member D1)
- SPRYD4 (SPRY domain containing 4)
- TNKS2 (tankyrase 2)

Weak evidence from PAR-CLIP, PMID 22012620 (5):
ATXN7L1, KIAA1549, ELAVL2, MALT1, PGK1

Weak evidence from PAR-CLIP, PMID 22100165 (5):
- DPY19L1 (dpy-19 like C-mannosyltransferase 1)
- SEPTIN8 (septin 8)
- CHML (CHM like Rab escort protein)
- NDST4 (N-deacetylase and N-sulfotransferase 4)
- STXBP2 (syntaxin binding protein 2)

Weak evidence from PAR-CLIP, PMID 22291592 (1):
PRELID2

Weak evidence from PAR-CLIP, PMID 23446348 (7):
- MARCHF6 (membrane associated ring-CH-type finger 6)
- OGT (O-linked N-acetylglucosamine (GlcNAc) transferase)
- ZMAT3 (zinc finger matrin-type 3)
- ZNF805 (zinc finger protein 805)
- DENND11 (DENN domain containing 11)
- TMOD3 (tropomodulin 3)
- IPO5 (importin 5)

Weak evidence from PAR-CLIP, PMID 23592263 (9):
PPP1R15B, ZBTB34, TRAM1, BICD2, MCL1, CYP1B1, ARL5B, YRDC, PSMD11

Weak evidence from PAR-CLIP, PMID 24398324 (6):
EPHA2, HNRNPF, POFUT4, GNA13, USP53, MED13

Weak evidence from PAR-CLIP, PMID 26701625 (2):
IRF2BPL RUSF1

Weak evidence from PAR-CLIP, PMID 27292025 (4):
RAP2C, TNFRSF10B, PHB2, MDM4

Weak evidence from qRT-PCR, PMID 20584986 (1):
ELAVL4

Weak evidence from qRT-PCR, PMID 27198154 (2):
- TET1 (tet methylcytosine dioxygenase 1)
- TET3 (tet methylcytosine dioxygenase 3)

microRNA: hsa-miR-141-3p
